Pathway figure: Crosstalk between Ca2+ Signaling and Cancer Stemness: The Link to Cisplatin Resistance
Paper: Crosstalk between Ca2+ Signaling and Cancer Stemness: The Link to Cisplatin Resistance. Sana Kouba, et al. Int J Mol Sci. 2022 Sep;23(18):10687. PMC9503744, F1
Automatic matches of the figure's words to Homo sapiens gene names (unchecked): BAX, ATR, CASP9, CASP3, MDM2
Automatic matches of the figure's words to Mus musculus gene names (unchecked): Fasl, Fas, Bax, Atr, Mdm2

Caption: A brief overview of the pathways involved in mediating cisplatin-induced effects in cells. Apoptosis as well as cell survival depend on the nature and intensity of the signals generated and the crosslinks between the pathways involved. Apoptosis is initiated following the recognition of DNA damage by candidate proteins that bind to physical distortions in the DNA induced by cisplatin. When DNA damage is detected and cannot be repaired, the activation of the irreversible intrinsic death pathway mediated by p53 occurs. Depending on the intensity of DNA damage, the cell cycle is arrested at checkpoints that prevent its progression for DNA repair and cell survival. Abbreviations: ATR: ataxia telangiectasia and Rad3-related protein; Akt: protein kinase B; Bax: Bcl-2–associated X; Chk1/2: checkpoint kinases 1 and 2; C-Abl: tyrosine-protein kinase ABL1; casp: caspase; Cyt c: cytochrome c; Fas/FasL: Fas–Fas Ligand; GADD45a: growth arrest and DNA damage-inducible alpha; MAPK: mitogen-activated protein kinases Mdm2: mouse double-minute 2; PI3K: phosphoinositide 3-kinase; p73: tumor suppressor p53-related protein; p53: tumor suppressor protein; p21: cyclin-dependent kinase inhibitor.
